molybdenum cofactor biosynthesis

Organism: Homo sapiens
Source: HumanCyc (gene list; steps from MetaCyc)

Identifier: PWY-8171
Synonyms: moco biosynthesis; molybdopterin biosynthesis
Pathway class: Molybdenum-Containing Cofactor Biosynthesis
Linked pathways: MoO2(OH)-molybdopterin cofactor -> bis(guanylyl molybdenum cofactor) biosynthesis -> guanylyl molybdenum cofactor biosynthesis -> cytidylyl molybdenum cofactor biosynthesis; molybdopterin -> molybdenum cofactor biosynthesis; MoO2-molybdopterin cofactor -> bis(guanylyl molybdenum cofactor) biosynthesis -> guanylyl molybdenum cofactor biosynthesis -> cytidylyl molybdenum cofactor biosynthesis; MoO2-molybdopterin cofactor -> bis(guanylyl molybdenum cofactor) biosynthesis -> cytidylyl molybdenum cofactor biosynthesis -> guanylyl molybdenum cofactor biosynthesis
Expected taxonomic range: Archaea; Bacteria; Eukaryota
Key reactions: molybdopterin molybdotransferase

Steps:
1. ATP [in] + molybdate [out] + H2O [in] => ADP [in] + phosphate [in] + molybdate [in] + H+ [in] (EC 7.3.2.5; ABC-19-RXN; location: inner membrane (sensu Gram-negative Bacteria))
2. molybdopterin + H+ + ATP => diphosphate + adenylyl-molybdopterin (EC 2.7.7.75; RXN-8344)
   enzyme: molybdopterin adenylyltransferase, encoded by GPHN; located in cytoskeleton; evidence: experimental, PMID 11095995. Note: Gephyrin was originally identified as a membrane-associated protein that is essential for the postsynaptic localization of receptors for the neurotransmitters glycine and GABA [PMID 1319186]. It was later shown that the enzyme catalyzes the two last steps in the biosynthesis of the molybdenum cofactor. In the first step, molybdopterin is activated by adenylation, in the second step molybdate is insertedin a reaction that involves cleavage of the AMP moiety [PMID 11095995]. The enzyme contains at least two functional domains (E and G) that are homologous to the Escherichia coli proteins MoeA and MogA, respectively. A non-neuronal gephyrin cDNA has been analyzed, and the gene was mapped to chromosome 14 [PMID 11418245]. The crystal structure of the N-terminal G domain has been published [PMID 11554796].
3. adenylyl-molybdopterin + molybdate => MoO2(OH)-molybdopterin cofactor + AMP + H+ (EC 2.10.1.1; RXN-21563)
   follows step 1

Genes (1): GPHN
